A KEGG ortholog group

Pathways:
- DNA replication (map03030)
- Base excision repair (map03410)
- Nucleotide excision repair (map03420)

Diseases:
- Colorectal cancer (H00020)
- IMAGE-I syndrome (H02369)
- FILS syndrome (H02370)
- Polymerase proofreading-associated polyposis (H02568)

Functional classification:
- KEGG Orthology (KO) > Brite Hierarchies > Protein families: genetic information processing > DNA replication proteins
- KEGG Orthology (KO) > Brite Hierarchies > Protein families: genetic information processing > DNA repair and recombination proteins
- Enzymes > 2. Transferases > 2.7  Transferring phosphorus-containing groups > 2.7.7  Nucleotidyltransferases > 2.7.7.7  DNA-directed DNA polymerase
- DNA replication proteins > Eukaryotic type > DNA Replication Elongation Factors > DNA polymerase epsilon complex
- DNA repair and recombination proteins > Eukaryotic type > SSBR (single strand breaks repair) > BER (base exicision repair) > Long Patch-BER factors > DNA polymerase epsilon complex
- DNA polymerases [br01612.html] > DNA polymerases in prokaryotes, eukaryotes and viruses

This ortholog is DNA polymerase epsilon subunit 1.
KEGG ortholog K02324
Symbol: POLE
EC: 2.7.7.7

Genes in model organisms:
- Homo sapiens (human): POLE
- Mus musculus (house mouse): Pole
- Drosophila melanogaster (fruit fly): PolE1
- Caenorhabditis elegans (nematode): pole-1
- Saccharomyces cerevisiae (budding yeast): POL2
- Arabidopsis thaliana (thale cress): TIL1, TIL2
- Rattus norvegicus (rat): Pole
- Danio rerio (zebrafish): pole
- Schizosaccharomyces pombe (fission yeast): cdc20
- Oryza sativa japonica (Japanese rice): 4329458

Cross-references:
- COG: COG0417
- GO: 0003887

References:
- Shimizu K et al. Fidelity of DNA polymerase epsilon holoenzyme from budding yeast Saccharomyces cerevisiae. J Biol Chem 277:37422-9 (2002) doi:10.1074/jbc.M204476200
